MNXR199980: reaction in the MetaNetX namespace

Reaction: diphosphate + a [ubiquitin] C-terminal glycine adenylate = a [ubiquitin] C-terminal glycine + ATP
Not balanced or not checked.

The same reaction in each source database:
- MetaCyc RXN-23332: ATP + a [ubiquitin] C-terminal glycine + H+ => a [ubiquitin] C-terminal glycine adenylate + diphosphate
